Pathway figure: Mitotic errors can trigger activation of p53
Paper: The impact of mitotic errors on cell proliferation and tumorigenesis. Michelle S. Levine, et al. Genes Dev. 2018 May 1;32(9-10):620-638. PMC6004076, F3
Candidate Homo sapiens genes, from OCR of the figure and alias matching: ATM, LATS2, MDM2, CASP2

Caption: Mitotic errors can trigger activation of p53. (A) Lagging chromosomes that become damaged in the cleavage furrow or in micronuclei can elicit the canonical DNA damage repair pathway that activates p53. In addition, aneuploidy can also cause increased reactive oxidative species that lead to activation of DNA damage signaling. (B) Cytokinesis failure has been proposed to activate p53 through two distinct pathways. (1) Activation of the Hippo pathway. The Hippo pathway kinase LATS2 is activated in a tetraploid cell, leading to the phosphorylation and cytoplasmic sequestration of the transcription factor YAP. In addition, LATS2 binds and inactivates MDM2, a negative regulator of p53 stability. Inhibiting MDM2 allows for the increased accumulation of p53, which up-regulates p21 to elicit a growth arrest. (2) Activation of PIDDosome signaling. Tetraploid cells activate the PIDDosome, a multiprotein complex comprised of PIDD and RAIDD that in turn activates Caspase-2 (CASP2). Caspase 2 cleaves and inactivates MDM2, allowing p53 stabilization.
